A drug group

Name of this drug group: Tirbanibulin
KEGG drug group DG03082

[Members]
  D11691  Tirbanibulin (USAN/INN)  <US>
  D11692  Tirbanibulin mesylate (USAN)

[Comment]
  ATC code: D06BX03
